phenolic phthiocerol precursor bound ACP (cpd16029) in ModelSEED biochemistry

formula C46H79N2O12PRS, charge -1, mass 915.0

BiGG prepphthACP

Formed in:
- 10 NADPH + 14 H+ + 2 Malonyl-CoA + 2 D-methylmalonyl-CoA + phenol palmitic acid ACP <=> 5 H2O + 10 NADP + 4 CoA + 2 CO2 + phenolic phthiocerol precursor bound ACP (rxn10708)
Consumed in:
- H2O + phenolic phthiocerol precursor bound ACP <=> ACP + phenolic phthiocerol precursor (rxn10692)